Organism: Bos taurus
Type: enzyme
EC: 2.4.1.122
General function: Involved in glycoprotein-N-acetylgalactosamine 3-beta-g
Specific function: Glycosyltransferase that generates the core 1 O-glycan Gal-beta1-3GalNAc-alpha1-Ser/Thr (T antigen), which is a precursor for many extended O-glycans in glycoproteins. Plays a central role in many processes, such as angiogenesis, thrombopoiesis and kidney homeostasis development (By similarity).

Associated metabolites
N-Acetylgalactosamine; Uridine diphosphategalactose; Magnesium; UDP-L-rhamnose

Pathways
Protein glycosylation; Protein modification

Protein: Glycoprotein-N-acetylgalactosamine 3-beta-galactosyltransferase 1 (gene C1GALT1, UniProt Q0VC84, BMDBP00481)